# Putative cytochrome bd-II ubiquinol oxidase subunit AppX (appX, UniProt P24244)

Organism: Escherichia coli K-12

## Reactions it takes part in
Putative cytochrome bd-II ubiquinol oxidase subunit AppX => Putative cytochrome bd-II ubiquinol oxidase subunit AppX

## Function
Might be part of cytochrome bd-II oxidase (appB and appC). Able to restore reductant resistance to a cydX deletion mutant upon overexpression. CydX and this protein may have some functional overlap.